Kinetic measurements of one enzymatic reaction
Canis familiaris: unspecific monooxygenase (EC 1.14.14.1), CYP2B11 (P24460). Source: Ordered chimerogenesis applied to CYP2B P450 enzymes (PMID 27015760).
  - forward direction; recombinant; pH 7.4, 30 °C; specific enz. activity 2.2e-07 ± 4.5e-08 mol s^-1 g^-1, kcat 0.9167 s^-1, concentration(Cyclophosphamide) 5e-05 to 0.01 M, Km(Cyclophosphamide) 8e-05 ± 1e-05 M, concentration(NADPH) 0.00015 M, concentration(unknown compound) 5e-08 to 8e-07 M
  - forward direction; recombinant; pH 7.4, 30 °C; concentration(NADPH) 0.00015 M, Km(Cyclophosphamide) 0.0001 ± 2e-05 M, concentration(Cyclophosphamide) 5e-05 to 0.01 M, specific enz. activity 4.667e-08 ± 3.333e-09 mol s^-1 g^-1, concentration(unknown compound) 5e-08 to 8e-07 M
  - forward direction; recombinant; pH 7.4, 30 °C; concentration(NADPH) 0.00015 M, Km(Cyclophosphamide) 0.00053 ± 0.00012 M, concentration(unknown compound) 5e-08 to 8e-07 M, specific enz. activity 7.167e-08 ± 8.333e-09 mol s^-1 g^-1, concentration(Cyclophosphamide) 5e-05 to 0.01 M
  - forward direction; recombinant; pH 7.4, 30 °C; concentration(unknown compound) 5e-08 to 8e-07 M, specific enz. activity 1.1e-07 ± 3e-08 mol s^-1 g^-1, concentration(Cyclophosphamide) 5e-05 to 0.01 M, concentration(NADPH) 0.00015 M, Km(Cyclophosphamide) 0.00016 ± 5e-05 M
  - forward direction; recombinant; pH 7.4, 30 °C; Km(Cyclophosphamide) 0.00014 ± 3e-05 M, concentration(unknown compound) 5e-08 to 8e-07 M, specific enz. activity 1.3e-07 ± 4.833e-08 mol s^-1 g^-1, concentration(Cyclophosphamide) 5e-05 to 0.01 M, concentration(NADPH) 0.00015 M
  - forward direction; recombinant; pH 7.4, 30 °C; specific enz. activity 9.5e-08 ± 3.167e-08 mol s^-1 g^-1, Km(Cyclophosphamide) 0.00129 ± 0.00027 M, concentration(unknown compound) 5e-08 to 8e-07 M, concentration(NADPH) 0.00015 M, concentration(Cyclophosphamide) 5e-05 to 0.01 M
  - forward direction; recombinant; pH 7.4, 30 °C; concentration(NADPH) 0.00015 M, Km(Cyclophosphamide) 0.00035 ± 6e-05 M, concentration(Cyclophosphamide) 5e-05 to 0.01 M, specific enz. activity 4.833e-08 ± 1e-08 mol s^-1 g^-1, concentration(unknown compound) 5e-08 to 8e-07 M
  - forward direction; recombinant; pH 7.4, 30 °C; specific enz. activity 2.333e-08 ± 8.333e-09 mol s^-1 g^-1, concentration(Cyclophosphamide) 5e-05 to 0.01 M, Km(Cyclophosphamide) 0.0001 ± 4e-05 M, concentration(unknown compound) 5e-08 to 8e-07 M, concentration(NADPH) 0.00015 M
  - forward direction; recombinant; pH 7.4, 30 °C; Km(Cyclophosphamide) 7e-05 ± 2e-05 M, concentration(unknown compound) 5e-08 to 8e-07 M, concentration(Cyclophosphamide) 5e-05 to 0.01 M, specific enz. activity 1.383e-07 ± 2e-07 mol s^-1 g^-1, concentration(NADPH) 0.00015 M
  - forward direction; recombinant; pH 7.4, 30 °C; concentration(unknown compound) 5e-08 to 8e-07 M, Km(Cyclophosphamide) 0.00033 ± 8e-05 M, specific enz. activity 1.717e-07 ± 1.117e-07 mol s^-1 g^-1, concentration(NADPH) 0.00015 M, concentration(Cyclophosphamide) 5e-05 to 0.01 M
  - forward direction; recombinant; pH 7.4, 30 °C; specific enz. activity 3.417e-07 ± 3.333e-08 mol s^-1 g^-1, concentration(NADPH) 0.00015 M, concentration(Cyclophosphamide) 5e-05 to 0.01 M, concentration(unknown compound) 5e-08 to 8e-07 M, Km(Cyclophosphamide) 9e-05 ± 2e-05 M
  - forward direction; recombinant; pH 7.4, 30 °C; specific enz. activity 1.967e-07 ± 2.333e-08 mol s^-1 g^-1, Km(Cyclophosphamide) 2e-05 ± 2e-05 M, concentration(unknown compound) 5e-08 to 8e-07 M, concentration(Cyclophosphamide) 5e-05 to 0.01 M, concentration(NADPH) 0.00015 M
Homo sapiens: unspecific monooxygenase (EC 1.14.14.1), CYP2B6 (P20813). Source: Ordered chimerogenesis applied to CYP2B P450 enzymes (PMID 27015760).
  - forward direction; recombinant; pH 7.4, 30 °C; concentration(Cyclophosphamide) 5e-05 to 0.01 M, kcat 0.6 s^-1, concentration(NADPH) 0.00015 M, concentration(unknown compound) 5e-08 to 8e-07 M, specific enz. activity 3.867e-07 ± 8.5e-08 mol s^-1 g^-1, Km(Cyclophosphamide) 0.00403 ± 0.00072 M

Reaction: H+ + NADPH + O2 + Cyclophosphamide <-> H2O + NADP+ + 4-Hydroxycyclophosphamide (SABIO-RK)
Pathways: Drug metabolism - cytochrome P450
KEGG Reaction: R08275
MetaNetX Reaction: MNXR111830